RHEA:75551: 2 a (3R)-3-isocyanyl-fatty acyl-[ACP] + L-lysine + 2 NADPH + ATP = an isonitrile lipopeptide + 2 holo-[ACP] + AMP + diphosphate + 2 NADP(+)

Left side:
- 2 x a (3R)-3-isocyanyl-fatty acyl-[ACP]: GENERIC:18454; reactive part a O-[S-((3R)-3-isocyanoyl-fatty acyl)pantetheine-4'-phosphoryl]-L-serine residue (CHEBI:194105)
- 2 x NADPH [NADPH(4−)]: CHEBI:57783; formula C21H26N7O17P3, charge -4; SMILES NC(=O)C1=CN([C@@H]2O[C@H](COP(=O)([O-])OP(=O)([O-])OC[C@H]3O[C@@H](n4cnc5c(N)ncnc54)[C@H](OP(=O)([O-])[O-])[C@@H]3O)[C@@H](O)[C@H]2O)C=CC1
- L-lysine [L-lysinium(1+)]: CHEBI:32551; formula C6H15N2O2, charge 1; SMILES [NH3+]CCCC[C@H]([NH3+])C(=O)[O-]
- ATP [ATP(4−)]: CHEBI:30616; formula C10H12N5O13P3, charge -4; SMILES Nc1ncnc2c1ncn2[C@@H]1O[C@H](COP(=O)([O-])OP(=O)([O-])OP(=O)([O-])[O-])[C@@H](O)[C@H]1O
Right side:
- an isonitrile lipopeptide: CHEBI:194107; formula C14H20N4O3R2, charge 0; SMILES *[C@H](CC(=O)NCCCC[C@@H](CO)NC(=O)C[C@@H](*)[N+]#[C-])[N+]#[C-]
- AMP [adenosine 5'-monophosphate(2−)]: CHEBI:456215; formula C10H12N5O7P, charge -2; SMILES Nc1ncnc2c1ncn2[C@@H]1O[C@H](COP(=O)([O-])[O-])[C@@H](O)[C@H]1O
- diphosphate [diphosphate(3−)]: CHEBI:33019; formula HO7P2, charge -3; SMILES O=P([O-])([O-])OP(=O)([O-])O
- 2 x holo-[ACP]: GENERIC:9685; reactive part O-(pantetheine-4'-phosphoryl)-L-serine residue (CHEBI:64479)
- 2 x NADP(+) [NADP(3−)]: CHEBI:58349; formula C21H25N7O17P3, charge -3; SMILES NC(=O)c1ccc[n+]([C@@H]2O[C@H](COP(=O)([O-])OP(=O)([O-])OC[C@H]3O[C@@H](n4cnc5c(N)ncnc54)[C@H](OP(=O)([O-])[O-])[C@@H]3O)[C@@H](O)[C@H]2O)c1
Reaction SMILES (left to right): *N[C@@H](COP(=O)([O-])OCC(C)(C)[C@@H](O)C(=O)NCCC(=O)NCCSC(=O)C[C@@H](*)[N+]#[C-])C(*)=O.*N[C@@H](COP(=O)([O-])OCC(C)(C)[C@@H](O)C(=O)NCCC(=O)NCCSC(=O)C[C@@H](*)[N+]#[C-])C(*)=O.[NH3+]CCCC[C@H]([NH3+])C(=O)[O-].NC1=NC=NC2=C1N=CN2[C@@H]1O[C@H](COP(=O)([O-])OP(=O)([O-])OP(=O)([O-])[O-])[C@@H](O)[C@H]1O.NC(=O)C1=CN([C@@H]2O[C@H](COP(=O)([O-])OP(=O)([O-])OC[C@H]3O[C@@H](N4C=NC5=C4N=CN=C5N)[C@H](OP(=O)([O-])[O-])[C@@H]3O)[C@@H](O)[C@H]2O)C=CC1.NC(=O)C1=CN([C@@H]2O[C@H](COP(=O)([O-])OP(=O)([O-])OC[C@H]3O[C@@H](N4C=NC5=C4N=CN=C5N)[C@H](OP(=O)([O-])[O-])[C@@H]3O)[C@@H](O)[C@H]2O)C=CC1>>*[C@H](CC(=O)NCCCC[C@@H](CO)NC(=O)C[C@@H](*)[N+]#[C-])[N+]#[C-].*N[C@@H](COP(=O)([O-])OCC(C)(C)[C@@H](O)C(=O)NCCC(=O)NCCS)C(*)=O.*N[C@@H](COP(=O)([O-])OCC(C)(C)[C@@H](O)C(=O)NCCC(=O)NCCS)C(*)=O.NC1=NC=NC2=C1N=CN2[C@@H]1O[C@H](COP(=O)([O-])[O-])[C@@H](O)[C@H]1O.O=P([O-])([O-])OP(=O)([O-])O.NC(=O)C1=CC=C[N+]([C@@H]2O[C@H](COP(=O)([O-])OP(=O)([O-])OC[C@H]3O[C@@H](N4C=NC5=C4N=CN=C5N)[C@H](OP(=O)([O-])[O-])[C@@H]3O)[C@@H](O)[C@H]2O)=C1.NC(=O)C1=CC=C[N+]([C@@H]2O[C@H](COP(=O)([O-])OP(=O)([O-])OC[C@H]3O[C@@H](N4C=NC5=C4N=CN=C5N)[C@H](OP(=O)([O-])[O-])[C@@H]3O)[C@@H](O)[C@H]2O)=C1
Status: approved, chemically balanced.
Cross-references: MetaCyc RXN-22681
General form of 1 reaction(s):
- 2 (3R)-3-isocyanylbutanoyl-[ACP] + L-lysine + 2 NADPH + ATP = (2S)-2,6-bis[(3R)-3-isocyanobutanamido]hexan-1-ol + 2 holo-[ACP] + AMP + diphosphate + 2 NADP(+) (RHEA:75547)

Enzymes curated in Swiss-Prot (3 proteins, 3 organisms):
- Streptomyces coeruleorubidus: scoA, Isonitrile lipopeptide synthase (P0DX16; physiological direction left-to-right; experimental; PMID:28634299, PMID:29906336)
- Mycobacterium marinum (strain ATCC BAA-535 / M): mmaA, Isonitrile lipopeptide synthase (B2HKL9; physiological direction left-to-right; curator inference; PMID:28634299)
- Mycobacterium tuberculosis (strain ATCC 25618 / H37Rv): nrp, Isonitrile lipopeptide synthase (Q10896; physiological direction left-to-right; by similarity)

Literature: PMID:29906336, PMID:28634299
